Target: TSPAN7
Organism: Homo sapiens
Identifier: P41732
Protein name: Tetraspanin-7

Regulation collected from pathway and interaction resources:
AR (Androgen receptor) regulates transcription of TSPAN7 [HTRIdb; PMID 20610535]
FOXO1 (Forkhead box protein O1) induces transcription of TSPAN7 [TFactS; PMID 19896444]
FOXO3 (Forkhead box protein O3) induces transcription of TSPAN7 [TFactS; PMID 19896444]
Binding partners, no direction known: FYTTD1 [HPRD, SPIKE; PMID 16169070]

Intercellular roles and location: cell surface, extracellular, plasma membrane transmembrane, receptor, transmembrane